MNXR107504: R02434

Reaction: NADH (MNXM10) + H(+) (MNXM1) + L-cysteate (MNXM713) = 3-sulfino-L-alanine (MNXM1364516) + NAD(+) (MNXM8) + H2O (WATER)
Mass and charge balanced.
Compounds:
- NADH (MNXM10; chebi:57945), C21H27N7O14P2, charge -2, SMILES NC(=O)C1=CN([C@@H]2O[C@H](COP(=O)([O-])OP(=O)([O-])OC[C@H]3O[C@@H](N4C=NC5=C4N=CN=C5N)[C@H](O)[C@@H]3O)[C@@H](O)[C@H]2O)C=CC1
- H(+) (MNXM1; mnx:PROTON), H, charge 1, SMILES [H+]
- L-cysteate (MNXM713; chebi:58090), C3H6NO5S, charge -1, SMILES [NH3+][C@@H](CS(=O)(=O)[O-])C(=O)[O-]
- 3-sulfino-L-alanine (MNXM1364516; chebi:61085), C3H6NO4S, charge -1, SMILES [NH3+][C@@H](CS(=O)[O-])C(=O)[O-]
- NAD(+) (MNXM8; chebi:57540), C21H26N7O14P2, charge -1, SMILES NC(=O)C1=CC=C[N+]([C@@H]2O[C@H](COP(=O)([O-])OP(=O)([O-])OC[C@H]3O[C@@H](N4C=NC5=C4N=CN=C5N)[C@H](O)[C@@H]3O)[C@@H](O)[C@H]2O)=C1
- H2O (WATER; mnx:WATER), H2O, charge 0, SMILES [H]O[H]

The same reaction in each source database:
- KEGG R02434: L-Cysteate + NADH + H+ <=> 3-Sulfino-L-alanine + H2O + NAD+
- MetaCyc RXN-18356: 3-sulfino-L-alanine + H2O + NAD+ => L-cysteate + NADH + H+
- ModelSEED rxn01758 (R02434): NADH + H+ + L-Cysteate = H2O + NAD + 3-Sulfinoalanine
